# arabinose 5-phosphate isomerase
KEGG ortholog K02467
Symbol: gutQ
EC: 5.3.1.13

[Reactions catalysed]
  D-Arabinose 5-phosphate <=> D-Ribulose 5-phosphate (R01530)

[Functional classification]
  KEGG Orthology (KO) > Not Included in Pathway or Brite > Unclassified: metabolism > Enzymes with EC numbers
  Enzymes > 5. Isomerases > 5.3  Intramolecular oxidoreductases > 5.3.1  Interconverting aldoses and ketoses, and related compounds > 5.3.1.13  arabinose-5-phosphate isomerase

[Genes in model organisms]
  Escherichia coli K-12 MG1655: gutQ

[Cross-references]
  COG: COG0794 COG0517
  GO: 0019146

[References]
  Meredith TC and Woodard RW. Identification of GutQ from Escherichia coli as a D-arabinose 5-phosphate isomerase. J Bacteriol 187:6936-42 (2005) doi:10.1128/JB.187.20.6936-6942.2005
